The Proton-translocating Cytochrome Oxidase (COX) Superfamily (TC 3.D.4)

Transporter Classification Database family. Class 3: Primary Active Transporters; subclass 3.D: Oxidoreduction-driven transporters.

Multi-subunit enzyme complexes of the COX superfamily are found in bacteria, archaea and eukarya. These enzyme complexes reduce O2 to water and concomitantly pump four protons across the membrane. Specific proposals, based on the three-dimensional structure of the enzyme complex, have been put forth to explain proton pumping (Branden et al., 2006; Brzezinski, 2004; Namslauer et al., 2007). They possess a unique bimetallic active site consisting of a heme and a closely associated copper atom where O2 is reduced. The COX superfamily is therefore also called the heme-copper superfamily. Mitochondrial COX is also referred to as Mitochondrial Respiratory Complex IV. There are two main enzyme types in the COX superfamily which have distinct substrate specificities: cytochrome c oxidases and quinol oxidases. The reduced substrates of the latter enzymes are ubiquinol or menaquinol rather than reduced cytochrome c. Both types of oxidases pump protons. COX pumps one H+ per electron transferred to O2 (Brzezinski and Johansson, 2010). X-ray structures of catalytic intermediates of cytochrome c oxidase have provided insight into its O2-activation and unidirectional proton-pump mechanisms (Shimada et al. 2020). Allosteric cooperativity stabilizes the favorable conformational state for conversion of redox energy into a transmembrane pmf (Capitanio et al. 2020). Letts et al. have presented structures of a supercomplex, which suggest how the interaction choreography may control overall functionality (Letts and Sazanov 2017; Letts et al. 2019). A mechanism for proton pumping, involving a specific role for the active site tyrosine, conserved in all CcOs, has been suggested (Blomberg 2020). The structure of cytochrome c oxidase Subunit 1 from Aedes aegypti has been proposed (Josyula and Mutheneni 2022). Relatively weak protein-protein and protein-lipid interactions exert effects on the enzymatic activities of transmembrane electron carriers such as CcO (Kato et al. 2022). The catalytic intermediates of cytochrome c oxidase in respiring heart mitochondria has been identified (Covian et al. 2023).

Eukaryotic COX complexes contain 3 mitochondrially encoded subunits (I, II and III) and up to ten nuclearly-encoded subunits. All prokaryotic members of the COX superfamily contain homologues of subunit I and most also contain homologues of subunits II and III. The nuclearly-encoded subunits of the eukaryotic complexes are not found in bacteria. The cytochrome oxidases of Paracoccus denitrificans and Rhodobacter sphaeroides contain only 3 subunits, but they function as efficiently as the 13-subunit bovine enzyme complex. Some evidence suggests that the monomeric complex of the Rhodobacter enzyme is fully functional for electron flow and proton pumping in artificial membrane (Cvetkov and Prochaska, 2007). For Rhodobacter sphaeroides CytcO (cytochrome aa3), the E286 side chain of subunit I appears to be a branching point from which protons are shuttled either to the catalytic site for O2 reduction or to the acceptor site for pumped protons (Busenlehner et al., 2008). The 3-dimensional structures of the bovine and Paracoccus enzymes have been elucidated by x-ray crystallography. Liu et al. (2011) published crystallographic and online spectral evidence for the roles of conformational changes and conserved water in the Rhodobacter spheroides cytochrome oxidase proton pump. The mechanism of membrane potential generation by heme-copper respiratory oxidases has been reviewed (Siletsky 2023).

The E. coli homologue, a ubiquinol oxidase, cytochrome bo, has homologues of subunits I, II and III. Subunits I of various COXs have at least twelve (but not more than 20) transmembrane spanners. Subunits I bind crucial prosthetic groups and probably provide the proton channel. The probable pathways of H+ translocation and the mechanism involved has been reviewed by Schultz and Chan (2001). Most phylogenetic analyses have been conducted with the sequences of subunits I and II. The cytochrome bd complex includes one of two homologous small subunit, either AppX or CydX. Members of the CydX/AppX family of small proteins (30 - 50 aas with 1 TMS) interact with and activate the Cytochrome bd oxidase complex (TC# 3.D.4.3.2) (VanOrsdel et al. 2013).

In the chemolithotrophic, thermophilic, acidophilic crenarchaeota, Acidianus ambivalens, the essential residues comprising the H+ channel of the quinol oxidase (TC #3.D.4.9.1) are lacking, and the enzyme is believed to pump protons purely by chemical charge separation. In this six subunit enzyme complex, only the heme-bearing subunit I (DoxB) is demonstrably homologous to subunits in other quinol oxidases. The cytochrome aa3 oxygen reductase utilizes the tunnel observed in the crystal structures to deliver O2 for catalysis (Mahinthichaichan et al. 2018).

The bacterial respiratory nitric oxide reductase (NOR (3.D.4.10.1 and 2)) is a member of the super-family of O2-reducing, proton-pumping, heme-copper oxidases. Even though NO reduction is a highly exergonic reaction, NOR is not a proton pump and rather than taking up protons from the cytoplasmic (membrane potential negative) side of the membrane, like the heme-copper oxidases, NOR derives its substrate protons from the periplasmic (membrane potential positive) side of the membrane. In these complexes, Glu-122 in NorB contributes to defining the aperture of a non-electrogenic 'E-pathway' that serves to deliver protons from the periplasm to the buried active site in NOR (Flock et al., 2007).

Cytochrome c oxidase catalyses the one-electron oxidation of four molecules of cytochrome c and the four-electron reduction of O2 to water. Electron transfer through the enzyme is coupled to proton pumping across the membrane. Protons that are pumped as well as those that are used for O2 reduction are transferred though a specific intraprotein (D) pathway. Replacement of residue Asn139 by an Asp, at the beginning of the D pathway, results in blocking proton pumping without slowing uptake of substrate protons used for O2 reduction. Introduction of the acidic residue results in an increase of the apparent pK(a) of E286, an internal proton donor to the catalytic site, from 9.4 to ~11. Lepp et al (2008) investigated intramolecular electron and proton transfer in a mutant cytochrome c oxidase in which a neutral residue, Thr, was introduced at the 139 site. The mutation resulted in uncoupling of proton pumping from O2 reduction with a decrease in the apparent pK(a) of E286 from 9.4 to 7.6.

Human diseases associated with COX deficiency including encephalomyopathies, Leigh syndrome, hypertrophic cardiomyopathies, and fatal lactic acidosis are caused by mutations in COX subunits or assembly factors (Diaz, 2010). A mutation in COA3 causes a phenotype characterised by neuropathy, exercise intolerance, obesity, and short stature (Ostergaard et al. 2015). Structures of respiratory supercomplex I+III2 revealed functional and conformational crosstalk (Letts et al. 2019). ATP interactions with Cox13 in S. cerevisiae (CoxVIa in mammals) is inhibitory of catalytic activity (Zhou et al. 2021).

Heme-copper oxidases (HCuOs) terminate the respiratory chain in mitochondria and most bacteria. They are transmembrane proteins that catalyse the reduction of oxygen and use the liberated free energy to maintain a proton-motive force across the membrane. The HCuO superfamily has been divided into the oxygen-reducing A-, B- and C-type oxidases as well as the bacterial NO reductases (NOR), catalysing the reduction of NO in the denitrification process. Proton transfer to the catalytic site in the mitochondrial-like A family occurs through two well-defined pathways termed the D- and K-pathways. The B, C, and NOR families differ in the pathways as well as the mechanisms for proton transfer to the active site and across the membrane. Structural and functional investigations, focussing on proton transfer in the B, C and NOR families are discussed by Lee et al. (2012).

Most proton-pumping terminal respiratory oxygen reductases are members of the heme-copper oxidoreductase superfamily. Most of these enzymes use reduced cytochrome c as a source of electrons, but a group of these enzymes have evolved to directly oxidize membrane-bound quinols, usually menaquinol or ubiquinol. All of the quinol oxidases have an additional transmembrane helix (TM0) in subunit I that is not present in the related cytochrome c oxidases. Xu et al. 2020 reported the 3.6-Å-resolution X-ray structure of the cytochrome aa 3-600 menaquinol oxidase from Bacillus subtilis containing 1 equivalent of menaquinone. The structure shows that TM0 forms part of a cleft to accommodate the menaquinol-7 substrate. Crystals which had been soaked with the quinol-analog inhibitor HQNO (N-oxo-2-heptyl-4-hydroxyquinoline) or 3-iodo-HQNO reveal a single binding site where the inhibitor forms hydrogen bonds to aas shown previously by spectroscopic methods to interact with the semiquinone state of menaquinone, a catalytic intermediate.

The structure of the O2-reduction site of CcO contains two reducing equivalents, Fea3(2+) and CuB(1+), suggesting that a peroxide-bound state (Fea33+-O--O--CuB2+) rather than an O2-bound state (Fea32+-O2) is the initial catalytic intermediate. Based on X-ray structures of static noncatalytic CcO forms and mutation analyses for bovine CcO, a proton-pumping mechanism was proposed. It involves a proton-conducting pathway (the H-pathway) comprising a tandem hydrogen-bond network and a water channel located between the N- and P-side surfaces (Shimada et al., 2020; 33516318). An essentially identical X-ray structure for the two catalytic intermediates (P and F) of bovine CcO was determined at 1.8 Å resolution. A 1.70 Å Fe-O distance of the ferryl center could best be described as Fea34+-O2-, not as Fea34+-OH-. Shimada et al, 2020 found an interstitial water molecule that could trigger rapid proton-coupled electron transfer from tyrosine-OH to the slowly forming Fea33+-O--O--CuB2+ state, preventing its detection. The H-pathway structures of both intermediates indicate that during proton-pumping from the hydrogen-bond network to the P-side, a transmembrane helix closes the water channel connecting the N-side with the hydrogen-bond network, facilitating unidirectional proton-pumping during the P-to-F transition.

Respiratory electron transport complexes are organized as individual entities or combined as large supercomplexes (SC). Gram-negative bacteria deploy a mitochondrial-like cytochrome (cyt) bc1 (Complex III, CIII2), and may have specific cbb3-type cyt c oxidases (Complex IV, CIV) instead of the canonical aa3-type CIV. Electron transfer between these complexes is mediated by soluble (c2) and membrane-anchored (cy) cyts. Steimle et al. 2021 reported the structure of an engineered bc1-cbb3 type SC (CIII2CIV, 5.2 Å resolution) and three conformers of native CIII2 (3.3 Å resolution). The SC is active in vivo and in vitro, contains all catalytic subunits and cofactors, and two extra TMSs attributed to cyt cy and the assembly factor CcoH. The cyt cy is integral to SC, its cyt domain is mobile and it conveys electrons to CIV differently than cyt c2. The successful production of a native-like functional SC and determination of its structure illustrate the characteristics of membrane-confined and membrane-external respiratory electron transport pathways in Gram-negative bacteria (Steimle et al. 2021)

Cytochrome c oxidase (CcO) (mitochondrial electron-transport-chain complex IV) is a multi-subunit transmembrane protein responsible for catalyzing the last step of the electron transport chain, dioxygen reduction to water, which is essential to the establishment and maintenance of the membrane proton gradient that drives ATP synthesis (Panda et al. 2023). Novel findings regarding (a) proton and electron transfer (PT/ET) processes, together with their contributions to exogenous phenol induced O-O cleavage, (b) the stereo-electronic tunability of the secondary coordination sphere (especially hydrogen-bonding) on the geometric and spin state alteration of the heme-peroxo‑copper unit, and (c) a plausible mechanism for the Tyr-His cofactor biogenesis, are discussed in detail. Additionally, since the ferric-superoxide and the ferryl-oxo (Compound II) species are critically involved in the CcO catalytic cycle, this review also highlights a few fundamental aspects of these heme-only (i.e., without copper) species, including the structural and reactivity influences of electron-donating trans-axial ligands and Lewis acid-promoted H-bonding (Panda et al. 2023).

The generalized transport reaction catalyzed by cytochrome c (Cyt c) oxidases is:

2Cyt c (red) + 1/2 O2 + 6H+ (in) → 2Cyt c (ox) + H2O + 4H+ (out).

The generalized transport reaction catalyzed by quinol oxidases is:

quinol + 1/2 O2 + 4H+ (in) → quinone + H2O + 4H+ (out)